MNXR131081: reaction in the MetaNetX namespace

Reaction: NADH (MNXM10) + 7alpha,27-Dihydroxycholest-4-en-3-one (MNXM166691) = (25R)-cholest-5-en-3beta,7alpha,26-triol (MNXM1104086) + NAD(+) (MNXM8)
Not balanced or not checked.
Compounds:
- NADH (MNXM10; chebi:57945), C21H27N7O14P2, charge -2, SMILES NC(=O)C1=CN([C@@H]2O[C@H](COP(=O)([O-])OP(=O)([O-])OC[C@H]3O[C@@H](N4C=NC5=C4N=CN=C5N)[C@H](O)[C@@H]3O)[C@@H](O)[C@H]2O)C=CC1
- 7alpha,27-Dihydroxycholest-4-en-3-one (MNXM166691; sabiorkM:27371)
- (25R)-cholest-5-en-3beta,7alpha,26-triol (MNXM1104086; chebi:76592), C27H46O3, charge 0, SMILES C[C@@H](CO)CCC[C@@H](C)[C@H]1CC[C@H]2[C@@H]3[C@H](O)C=C4C[C@@H](O)CC[C@]4(C)[C@H]3CC[C@]12C
- NAD(+) (MNXM8; chebi:57540), C21H26N7O14P2, charge -1, SMILES NC(=O)C1=CC=C[N+]([C@@H]2O[C@H](COP(=O)([O-])OP(=O)([O-])OC[C@H]3O[C@@H](N4C=NC5=C4N=CN=C5N)[C@H](O)[C@@H]3O)[C@@H](O)[C@H]2O)=C1
EC numbers: 1.1.1.145 (3beta-hydroxy-Delta(5)-steroid dehydrogenase); 5.3.3.1 (steroid Delta-isomerase)

The same reaction in each source database:
- SABIO-RK 12104: NAD+ + 7-alpha,27-Dihydroxycholesterol = NADH + H+ + 7alpha,27-Dihydroxycholest-4-en-3-one
